RHEA:56104: all-trans-4,4'-diaponeurosporene + 2 AH2 + 2 O2 = 4,4'-diaponeurosporenal + 2 A + 3 H2O

Left side:
- all-trans-4,4'-diaponeurosporene [4,4'-diaponeurosporene]: CHEBI:62743; formula C30H42, charge 0; SMILES CC(C)=C/C=C/C(C)=C/C=C/C(C)=C/C=C/C=C(C)/C=C/C=C(\C)CCC=C(C)C
- 2 x AH2 [hydrogen donor]: CHEBI:17499; formula H2R, charge 0; SMILES [H]*[H]
- 2 x O2 [dioxygen]: CHEBI:15379; formula O2, charge 0; SMILES O=O
Right side:
- 4,4'-diaponeurosporenal: CHEBI:79065; formula C30H40O, charge 0; SMILES CC(C)=CCC/C(C)=C/C=C/C(C)=C/C=C/C=C(C)/C=C/C=C(C)/C=C/C=C(\C)C=O
- 2 x A [hydrogen acceptor]: CHEBI:13193; formula R, charge 0; SMILES *
- 3 x H2O [water]: CHEBI:15377; formula H2O, charge 0; SMILES O
Reaction SMILES (left to right): CC(C)=C/C=C/C(C)=C/C=C/C(C)=C/C=C/C=C(C)/C=C/C=C(\C)CCC=C(C)C.[H]*[H].[H]*[H].O=O.O=O>>[H]C(=O)/C(C)=C/C=C/C(C)=C/C=C/C(C)=C/C=C/C=C(C)/C=C/C=C(\C)CCC=C(C)C.*.*.[H]O[H].[H]O[H].[H]O[H]
Status: approved, chemically balanced.
Cross-references: MetaCyc RXN-9306; KEGG R09727

Enzymes curated in Swiss-Prot (12 proteins, 12 organisms):
- Methylomonas sp: crtNb, 4,4'-diapolycopene oxygenase (Q4VKU9; curator inference; PMID:15933032)
- Staphylococcus aureus (strain COL): crtP, 4,4'-diaponeurosporene oxygenase (Q5HCY6; by similarity)
- Staphylococcus aureus (strain MRSA252): crtP, 4,4'-diaponeurosporene oxygenase (Q6GDN5; by similarity)
- Staphylococcus aureus (strain MSSA476): crtP, 4,4'-diaponeurosporene oxygenase (Q6G6B0; by similarity)
- Staphylococcus aureus (strain MW2): crtP, 4,4'-diaponeurosporene oxygenase (Q8NUQ3; by similarity)
- Staphylococcus aureus (strain Mu50 / ATCC 700699): crtP, 4,4'-diaponeurosporene oxygenase (Q99R73; curator inference; PMID:15850982)
- Staphylococcus aureus (strain N315): crtP, 4,4'-diaponeurosporene oxygenase (Q7A3D9; by similarity)
- Staphylococcus aureus (strain NCTC 8325 / PS 47): crtP, 4,4'-diaponeurosporene oxygenase (Q2FV57; curator inference; PMID:15933032)
- Staphylococcus aureus (strain Newman): crtP, 4,4'-diaponeurosporene oxygenase (Q53589)
- Staphylococcus aureus (strain USA300): crtP, 4,4'-diaponeurosporene oxygenase (Q2FDU3; by similarity)
- Staphylococcus aureus (strain bovine RF122 / ET3-1): crtP, 4,4'-diaponeurosporene oxygenase (Q2YWE5; by similarity)
- Staphylococcus haemolyticus (strain JCSC1435): crtP, 4,4'-diaponeurosporene oxygenase (Q4L978; by similarity)

Literature: PMID:22535955
